A drug group

Class:
  Cardiovascular agent
  DG01653  Antiarrhythmics
  DG01652  Class I antiarrhythmic agent
  DG01649  Class Ia antiarrhythmic agent
  Metabolizing enzyme substrate
  DG01633  CYP3A/CYP3A4 substrate
  DG02913  CYP3A4 substrate

The drug group described above: Quinidine
KEGG drug group DG00192

Members:
  D08458  Quinidine (BAN)
  D00642  Quinidine gluconate (USP)  <US>
  D00643  Quinidine polygalacturonate
  D02272  Quinidine sulfate (USP); Quinidine sulfate hydrate (JP19)  <JP/US>
  D08459  Quinidine phenylethylbarbiturate

Comment:
  ATC code: C01BA01
